ENGASE (Homo sapiens): relations recorded in Comparative Toxicogenomics Database

ENGASE is affected by 2,2',4,4'-Tetrabromodiphenyl ether [PMID 31675489]; 2,4,6-tribromophenol [PMID 31675489]; Aflatoxin B2 alpha [PMID 30157460]; Arsenic [PMID 25304211]; FR900359 [PMID 37730182]; Licochalcone B [PMID 33647349]; N(alpha)-methyl-L-tryptophan [PMID 31054353]; Zinc deficiency [PMID 18593933]; aflatoxin B1 [PMID 30157460]; aristolochic acid A [PMID 33212167]; benzo[a]pyrene [PMID 27901495]; benzo[e]pyrene [PMID 30157460]; bisphenol A [PMID 31601247, 36232920]; cisplatin [PMID 27392435]; copper(II) sulfate [PMID 19549813]; decabromodiphenyl ether [PMID 31675489]; deoxynivalenol [PMID 23792671]; methapyrilene [PMID 30157460]; methylmercury chloride [PMID 28001369]; perfluorohexanesulfonic acid [PMID 25812627]; perfluorooctane-1-sulfonic acid [PMID 25812627, 37528559]; perfluorooctanoic acid [PMID 25812627]; testosterone [PMID 33359661].